MNXR198012: OPPSYN-RXN.d.chlamyexp.CPD-9610_SOLANESYL-PYROPHOSPHATE

Reaction: diphosphate (MNXM11) + all-trans-decaprenyl diphosphate (MNXM1371339) = all-trans-nonaprenyl diphosphate (MNXM741170) + isopentenyl diphosphate (MNXM83)
Mass and charge balanced.
EC numbers: 2.5.1.-

The same reaction in each source database:
- ModelSEED rxn38904 (OPPSYN-RXN.d.chlamyexp.CPD-9610_SOLANESYL-PYROPHOSPHATE): Isopentenyldiphosphate + Solanesyl diphosphate = PPi + H+ + all-trans-Decaprenyl diphosphate
- VMH IPTT: Isopentenyl diphosphate + all-trans-Nonaprenyl diphosphate; solanesyl diphosphate => Diphosphate + all trans Decaprenyl diphosphate
